Polyunsaturated fatty acid biosynthesis in Trichosanthes kirilowii (Chinese snake gourd) (Chinese cucumber)

Class: Lipid metabolism

Member: Bifunctional fatty acid conjugase/Delta(12)-oleate desaturase, gene FAC, UniProt Q84UC0, EC 1.14.19.-, 1.14.19.16
  a (9Z,12Z)-octadecadienoyl-containing glycerolipid + 2 Fe(II)-[cytochrome b5] + O2 + 2 H(+) = a (9Z,11E,13Z)-octadeca-9,11,13-trienoyl-containing glycerolipid + 2 Fe(III)-[cytochrome b5] + 2 H2O [RHEA:46532] PMID:12464604
  Location: Membrane; Multi-pass membrane protein
  Function: Converts a single cis double bond at position 12 of linoleate incorporated into phosphatidylcholine into conjugated 11-trans and 13-cis double bonds (PubMed:12464604). 16:2(9Z,12Z), 18:3(9Z,12Z,15Z) and 18:2(9Z,12Z) are substrates for the conjugase to form trans-Delta(11) and cis-Delta(13) double bonds (PubMed:12464604). No activity on the cis-Delta(9) double bonds of oleic and palmitoleic acids (PubMed:12464604).
Member: Delta(12)-oleate desaturase, gene FAD2, UniProt Q84UB9, EC 1.14.19.-
  Location: Membrane; Multi-pass membrane protein
  Function: Delta(12)-fatty acid desaturase producing in a heterologous system linoleic acid (18:2(9Z,12Z)) and to a lower extent hexadecadienoic acid (16:2(9Z,12Z)).
